Transcriptional control of HC and amacrine cell development
Retinal horizontal cells: challenging paradigms of neural development and  cancer biology. Ross A. Poché, et al. Development. 2009 Jul 1;136(13):2141-2151. PMC2729336, Fig. 3

Transcriptional control of HC and amacrine cell development. The transcription factor Foxn4 lies at the top of the genetic hierarchy that regulates HC and amacrine cell fate determination in mice and probably also in other vertebrates. Downstream of Foxn4, the transcription factor Ptf1a reinforces the decision towards either amacrine or HC fate. The transcription factor Prox1 steers a subset of Ptf1a+ cells towards the HC fate, whereas transcription factors Math3 and NeuroD direct a separate cohort towards the amacrine cell fate. Further downstream in the amacrine cell developmental pathway, the transcription factors Barhl2, Bhlhb5 and Isl1 specify subtypes of amacrine cell. See text for details on the other factors. HC, horizontal cell; AC, amacrine cell; BP, bipolar cell; MG, Müller glial cell; GC, ganglion cell; R, rod photoreceptor; C, cone photoreceptor; RPC, retinal progenitor cell.

Automatic matches of the figure's words to Homo sapiens gene names (unchecked): PTF1A, PROX1, SIX3, FOXN4, NEUROD1, BARHL2, ISL1
